Prephenate dehydrogenase [NADP(+)] (TYR1, UniProt P20049)

Organism: Saccharomyces cerevisiae S288C
EC: 1.3.1.13

Reactions catalysed
Prephenate + NADP => NADPH + Carbon dioxide + 4-Hydroxyphenylpyruvic acid